NPM3: innate immunity interactions
Curated in InnateDB. Organism: Homo sapiens.

EEB physically associates with NPM3 (physical association). anti bait coimmunoprecipitation, epithelial cell, prostate gland, PMID 24457600